Inhibition of a nutritional endosymbiont by glyphosate abolishes mutualistic benefit on cuticle synthesis in Oryzaephilus surinamensis
Inhibition of a nutritional endosymbiont by glyphosate abolishes mutualistic benefit on cuticle synthesis in Oryzaephilus surinamensis. Julian Simon Thilo Kiefer, et al. Commun Biol. 2021;4:554. PMC8113238, Fig. 2

a Complete, reconstructed metabolism of S. silvanidophilus, as inferred from genomic data. Enzymes and arrows in gray were missing in the genome annotation. Dashed arrows indicate transport processes without annotated transporters, but which are expected to occur based on observed phenotypes. b Schematic diagram of the shikimate pathway in S. silvanidophilus. Dashed arrows represent multiple enzymatic steps. Red boxes: enzyme present in the genome. White box: enzymes not annotated in the genome, but reaction probably catalyzed by another enzyme.

Possible Homo sapiens genes, matched automatically to the figure's text: EGFLAM, PRKG1, ENO2, ENO3, ENO1, ENO4
